pregnanetriolone
Sus scrofa, Comparative Toxicogenomics Database, MeSH C009030

Effects on cell and tissue processes:
- [deoxynivalenol affects regulation of cellular metabolic process] which results in decreased abundance of pregnanetriolone, in Intestinal Mucosa, Cell Line (PMID 35307453)
